ATP5F1C (ATP synthase, H+ transporting, mitochondrial F1 complex, gamma polypeptide 1)
Signalling relations curated in SPIKE. Organism: Homo sapiens.

Member of: ATPase CF(1) (complex)
Interacts with: EGFR (IP) [PMID 16169070, 19531499]; PTN (IP) [PMID 16169070, 16713569]; PNO1 (Y2H) [PMID 16169070]; ZNF337 (IP) [PMID 16169070]; ELOF1 (IP) [PMID 16169070]; NGEF (IP) [PMID 16169070]; CCT7 (IP) [PMID 16169070]; PAWR (IP) [PMID 16169070]; PJA1 (IP) [PMID 16169070]; GDPD2 (IP) [PMID 16169070]; CA12 (IP) [PMID 16169070]; CCND3 (IP) [PMID 16169070]; MPP1 (IP) [PMID 16169070]; NDUFB3 (IP) [PMID 16169070]; DPP3 (IP) [PMID 16169070]; PWAR4 (Y2H) [PMID 16169070]; CHMP2B (IP) [PMID 16169070]; ITIH2 (IP) [PMID 16169070]; POLA2 (IP) [PMID 16169070]; MED15 (IP) [PMID 16169070, 16713569]